A KEGG ortholog group

[Functional classification]
KEGG Orthology (KO) > Not Included in Pathway or Brite > Poorly characterized > General function prediction only

Name of this ortholog: reactive chlorine resistance protein C
KEGG ortholog K21741
Symbol: rclC

[Genes in model organisms]
Escherichia coli K-12 MG1655: rclC

[Cross-references]
COG: COG3059

[References]
Parker BW et al. The RclR protein is a reactive chlorine-specific transcription factor in Escherichia coli. J Biol Chem 288:32574-84 (2013) PMID:24078635
